Organism: Homo sapiens
Source: DisGeNet, disease

Members (136):
1. ACBD6, ADK, ADRA2B, AHI1, ALDH5A1, AP4E1, AP4M1, APC, ARL14EP, ASCC3, ASCL1, BBS7, BDNF, C12orf57, CA8, CACNA1G, CALCA, CAPN10, CASP2, CCBE1, CCNA2, CHL1, CIC, CNDP1, CNKSR1, COL18A1, COQ5, DCC, DEAF1, DISC1, DNMT3A, DOCK8, DYNC1H1, EEF1B2, ELP2, ENTPD1, ERLIN2, FASN, FGFR2, FMR1, FOLR1, FOXG1, FRY, GAMT, GNAS, GON4L, GRIN2B, H3-4, H4C4, HDAC4
2. HEXA, HYCC1, INPP4A, INPP5E, KANSL1, KCNA2, KDM5A, KDM5C, KDM6B, KIF7, KIFBP, L2HGDH, LAMA1, LARP7, LETM1, LINS1, MAN1B1, MCC, MECP2, MED13L, MEF2C, METTL23, MFSD2A, NAA15, NAGLU, NDST1, NF1, NRXN1, NSD1, NTF4, PARP1, PAX6, PDHX, PECR, PEX6, PHIP, PMM2, POLR3B, PRKCG, PRKRA, PRRT2, PTCHD1, PTEN, RAB39B, RABL6, RAI1, RALGDS, RGS7, SC5D, SCAPER
3. SCN1A, SCN8A, SETBP1, SHANK2, SHANK3, SIN3A, SLC2A1, SLC31A1, SLC4A10, SNX14, SRD5A3, SRGAP3, STAG1, STRA6, SURF1, SYNGAP1, TAF2, TH, TMCO1, TMEM135, TRMT1, TSEN2, TSEN34, TSEN54, TTI2, UBR7, UROC1, VIP, VRK1, WDR45B, WDR62, YY1, ZBTB40, ZCCHC8, ZMYM2, ZNF526

Category: Mental deficiency